Decreased, HSD17B10 expression leads to Decreased, 3-hydroxyacyl-CoA dehydrogenase type-2 activity
Key event relationship 154, AOP-Wiki
Upstream event: Decreased, HSD17B10 expression
Downstream event: Decreased, 3-hydroxyacyl-CoA dehydrogenase type-2 activity

Part of:
- Peroxisomal Fatty Acid Beta-Oxidation Inhibition Leading to Steatosis (AOP 36)

Empirical evidence:
- HSD17B10 is the gene that encodes the enzyme responsible for mitochondrial 3-hydroxyacyl-CoA dehydrogenase type-2 [1].

References:
- ↑ NCBI Entrez Gene. http://www.ncbi.nlm.nih.gov/gene/3028. Accessed: 3/5/2014.